Candidate Homo sapiens genes, from OCR of the figure and alias matching: ABCG2, AQP8, CXCL9, CXCL16

Caption: (a) 3 miRNAs (miR-3473a, miR-1224-5p, and miR-5128) up-regulated significantly down-regulate AQP8 and ABCG2 expressions upon colitis. Reduction in AQP8 possibly in turn decreases secretion of mucus to alter its fluidity, resulting eventually in barrier function of large-IECs upon inflammation. Reduced ABCG2 allows cells to inhibit efflux of xenobiotics and is causative of IEC apoptosis via forming reactive oxygen species (ROS). (b) Reduction in let-7b/c/f/g-5p and miR-141-3p increases expression of putative chemokine targets, CXCL9 or CXCL16, in inflamed large-IECs. This augmentation activates intracellular signaling pathway to release pro-inflammatory mediators, causing further promotion of inflammatory cascades.
Paper: Profiles of microRNA networks in intestinal epithelial cells in a mouse model of colitis. Juneyoung Lee, et al. Sci Rep. 2015;5:18174. PMC4673535, F4
Pathway figure: Profiles of microRNA networks in intestinal epithelial cells in a mouse model of colitis
